Receptor: Hcrtr1
Organism: Mus musculus
Protein name: Orexin/Hypocretin receptor type 1

Ligands in cell-cell communication lists:
Hcrt (Hypocretin neuropeptide precursor): listed by Baccin 2020, Cain 2020, CellChatDB v2, CellTalkDB, ConnectomeDB2025, LIANA mouse consensus, NicheNet v1, OmniPath ligrecextra, Skelly 2018, Yuzwa 2016; HCRT signalling; secreted signaling; KEGG: mmu04080; inferred from the human pair; stimulation; other ligand; curators' verdict: not expressed; PMID 9491897, 10498827, 11162621, 11250867, 11266181, 12208495, 12606634, 12702704, 14691055, 17115071, 18599270, 21362456, 15271651, 11403934, 22550093, 20002100, 21718304, 18488139, 26582739, 11205421
Agt (Angiotensinogen): listed by NicheNet v1; predicted
Anxa1 (Annexin A1): listed by NicheNet v1; predicted
App (Amyloid-beta precursor protein): listed by NicheNet v1; predicted
Avp (Vasopressin-neurophysin 2-copeptin): listed by NicheNet v1; predicted
Cck (Cholecystokinin): listed by NicheNet v1; predicted
Edn1 (Endothelin-1): listed by NicheNet v1; predicted
Edn2 (Endothelin-2): listed by NicheNet v1; predicted
Edn3 (Endothelin-3): listed by NicheNet v1; predicted
F2 (Prothrombin): listed by NicheNet v1; predicted
Gast (Gastrin): listed by NicheNet v1; predicted
Gcg (Pro-glucagon): listed by NicheNet v1; predicted
Ghrl (Appetite-regulating hormone): listed by NicheNet v1; predicted
Gnrh1 (Progonadoliberin-1): listed by NicheNet v1; predicted
Grp (Gastrin-releasing peptide): listed by NicheNet v1; predicted
Kiss1 (Metastasis-suppressor KiSS-1): listed by NicheNet v1; predicted
Kng1 (Kininogen-1): listed by NicheNet v1; predicted
Nmb (Neuromedin-B): listed by NicheNet v1; predicted
Nms (Neuromedin-S): listed by NicheNet v1; predicted
Nmu (Neuromedin-U): listed by NicheNet v1; predicted
Npff (Pro-FMRFamide-related neuropeptide FF): listed by NicheNet v1; predicted
Nps (Neuropeptide S): listed by NicheNet v1; predicted
Npy (Pro-neuropeptide Y): listed by NicheNet v1; predicted
Nts (Neurotensin/neuromedin N): listed by NicheNet v1; predicted
Oxt (Oxytocin-neurophysin 1): listed by NicheNet v1; predicted
Pmch (Pro-MCH): listed by NicheNet v1; predicted
Prok1 (Prokineticin-1): listed by NicheNet v1; predicted
Prok2 (Prokineticin-2): listed by NicheNet v1; predicted
Qrfp (Orexigenic neuropeptide QRFP): listed by NicheNet v1; predicted
Saa1 (Serum amyloid A-1 protein): listed by NicheNet v1; predicted
Tac1 (Protachykinin-1): listed by NicheNet v1; predicted
Tac2: listed by NicheNet v1; predicted
Trh (Pro-thyrotropin-releasing hormone): listed by NicheNet v1; predicted
Uts2 (Urotensin-2): listed by NicheNet v1; predicted
Uts2b (Urotensin-2B): listed by NicheNet v1; predicted
Xcl1 (Lymphotactin): listed by NicheNet v1; predicted